Organism: Emericella variecolor ATCC 46460
Core enzymes: HR-PKS

Genes, in cluster order
- astC (UOK93124.1; 485 aa, -): FAD-dependent monooxygenase AstC
- astD (UOK93125.1; 398 aa, +): epoxide hydrolase AstD
- astE (UOK93126.1; 204 aa, +): SnoaL-like domain-containing protein AstE
- astB (UOK93123.1; 235 aa, -): methyltransferase AstB
- astA (UOK93122.1; 2545 aa, +): polyketide synthase AstA

References: doi:10.1021/acscatal.1c03899

The cluster makes asteltoxin (FunBGCs FBGC00556).